Pathway figure: Schematic representation showing downstream signaling events in cross-talk between adiponectin signal transduction and insulin signaling pathway[67]
Paper: Mechanism and recent updates on insulin-related disorders. Shashank Kumar, et al. World J Clin Cases. 2023 Sep 6;11(25):NA. PMC10506040, F2
Candidate Homo sapiens genes, from OCR of the figure and alias matching: APPL1, ADIPOR1, ADIPOR2, IRS1, PTEN, PDK1

Caption: Schematic representation showing downstream signaling events in cross-talk between adiponectin signal transduction and insulin signaling pathway[67]. IRS: Insulin receptor substrate; APPL1: Adaptor protein containing a pleckstrin homology domain, phosphotyrosine binding domain, and leucine zipper motif; PPAR: Peroxisome proliferator-activated receptor; ACO: Asthma-COPD overlap; GLUT: Glucose transporter; PI3K: Phosphatidylinositol-3-kinase; PDK: Phosphoinositide-dependent kinases; PKB: Protein kinase B; eNOS: Endothelial nitric oxide synthase; IKK: IkappaB kinase; NF-κB: Nuclear transcription factor-kappa B; PTEN: Phosphatase and tensin homolog deleted on chromosome 10.
